Organism: Homo sapiens
EC: 3.6.5.2
Location: Lipid-anchor; Cytoplasm; Membrane; Cytoplasmic side
General function: Involved in GTP binding
Specific function: Protein transport. Regulates vesicular transport between the endoplasmic reticulum and successive Golgi compartments
Domains: Ras (PF00071)

## Associated metabolites
Guanosine triphosphate

## Gene Ontology
Function: nucleotide binding; gtp binding; guanyl ribonucleotide binding; guanyl nucleotide binding; purine nucleotide binding; binding
Process: establishment of localization; transport; protein transport; signal transduction; regulation of cellular process; regulation of biological process; biological regulation; intracellular signal transduction; small gtpase mediated signal transduction

## References
PMID 14702039, PMID 15489334, PMID 19413330, PMID 11230166, PMID 15694364, PMID 8836150, PMID 9437002, PMID 11389151

Protein: Ras-related protein Rab-1B (gene RAB1B, UniProt Q9H0U4, HMDBP08509, locus 11q12)